UBE2D2: pathway-derived functional interactions
Reactome functional interaction network. Organism: Homo sapiens.

UBE2D2 acts on [catalysis] CD14, LY96, RIPK1, TICAM1, TICAM2, TLR3, TLR4.
UBE2D2 acts on and is acted on by [activation] EGF, EGFR.
UBE2D2 acts on and is acted on by [catalysis, same complex, shared input] BCL10, RNF181, RPS27A, UBA52, UBB, UBC.
UBE2D2 acts on and is acted on by [catalysis, shared input] UBE2D1, UBE2D3, UBE2E1, UBE2N.
UBE2D2 is acted on by [catalysis, shared input] BTRC, CSF3, CSF3R, CUL1, CUL5, EGLN1, EGLN3, EPAS1, FBXW11, HCK, HIF1A, HIF3A, JAK1, JAK2, LIMD1, LYN, MFN2, PRKN, RNF7, SKP1, SOCS1, SOCS3, SYK, TOMM20, TYK2.
UBE2D2 is functionally linked, without direction, to [catalysis, inhibition, shared input] CCDC22, COMMD1, CUL2, ELOB, ELOC, RBX1, VHL.
UBE2D2 is functionally linked, without direction, to [same complex, same reaction] CBL.
UBE2D2 is functionally linked, without direction, to [same complex, shared input] CYLD, MIB2, PEX10, PEX12, PEX13, PEX14, PEX2, PEX5, PEX7.
UBE2D2 is functionally linked, without direction, to [same complex] BIRC2, BIRC3.
UBE2D2 is functionally linked, without direction, to [shared input] NFKB1, NFKBIA, RELA, UBA1, UBA6.
UBE2D2 is inhibited by (-) [inhibition] UBXN7.